vmn2r1 (ZFIN:ZDB-GENE-050419-65)
Organism: Danio rerio
Type: Gene Ontology causal activity model

Annotated activities:
- vmn2r1 has olfactory receptor activity [mutant phenotype: PMID 24048853]
- vmn2r1 has signaling receptor activity [direct assay: PMID 24048853]